A KEGG ortholog group

Functional classification
KEGG Orthology (KO) > Brite Hierarchies > Protein families: genetic information processing > DNA replication proteins
KEGG Orthology (KO) > Brite Hierarchies > Protein families: genetic information processing > Chromosome and associated proteins
DNA replication proteins > Eukaryotic type > DNA Replication Termination Factors > Telomere proteins > SIR proteins
Chromosome and associated proteins > Eukaryotic type > Histone modification proteins > Sir proteins

Name of this ortholog: regulatory protein SIR1
KEGG ortholog K11120
Symbol: SIR1

Genes in model organisms
Saccharomyces cerevisiae (budding yeast): SIR1

References
Rusche LN et al. Ordered nucleation and spreading of silenced chromatin in Saccharomyces cerevisiae. Mol Biol Cell 13:2207-22 (2002) doi:10.1091/mbc.E02-03-0175
